Pentose phosphate pathway in Shigella flexneri serotype 5b (strain 8401)

Class: Carbohydrate degradation

Sub-pathway: D-ribose 5-phosphate from D-ribulose 5-phosphate (non-oxidative stage)
Step 1 of 1: Ribose-5-phosphate isomerase A, gene rpiA (SFV_2961), UniProt Q0T0Y5, EC 5.3.1.6
  aldehydo-D-ribose 5-phosphate = D-ribulose 5-phosphate [RHEA:14657]
  Evidence for the pathway: by sequence model

Sub-pathway: D-ribulose 5-phosphate from D-glucose 6-phosphate (oxidative stage)
Step 2 of 3: 6-phosphogluconolactonase, gene pgl (SFV_0750), UniProt Q0T6J2, EC 3.1.1.31
  6-phospho-D-glucono-1,5-lactone + H2O = 6-phospho-D-gluconate + H(+) [RHEA:12556]
  Evidence for the pathway: by sequence model
